Receptor: Cd8a
Organism: Mus musculus
Protein name: T-cell surface glycoprotein CD8 alpha chain

Ligands in cell-cell communication lists:
H2-T23 (H-2 class I histocompatibility antigen, D-37 alpha chain): listed by CellChatDB v2, LIANA mouse consensus, NicheNet v1, OmniPath ligrecextra; MHC-I signalling; cell-cell contact; KEGG: mmu04514; predicted; stimulation; PMID 10809759
H2-M3: listed by CellChatDB v2, LIANA mouse consensus, NicheNet v1; MHC-I signalling; cell-cell contact; KEGG: mmu04514; predicted
Gm7030: listed by LIANA mouse consensus, NicheNet v1
H2-Bl: listed by CellChatDB v2, NicheNet v1; MHC-I signalling; cell-cell contact; KEGG: mmu04514
H2-D1 (H-2 class I histocompatibility antigen, D-B alpha chain): listed by CellChatDB v2, OmniPath ligrecextra; MHC-I signalling; cell-cell contact; KEGG: mmu04514; stimulation; PMID 1908512, 12853576, 9177355, 10809759, 12899833, 9331948, 21645925, 10843658
H2-K1 (H-2 class I histocompatibility antigen, K-B alpha chain): listed by CellChatDB v2, LIANA mouse consensus; MHC-I signalling; cell-cell contact; KEGG: mmu04514
H2-Q10 (H-2 class I histocompatibility antigen, Q10 alpha chain): listed by CellChatDB v2, OmniPath ligrecextra; MHC-I signalling; cell-cell contact; KEGG: mmu04514; stimulation; PMID 1908512, 12853576, 9177355, 10809759, 12899833, 9331948, 21645925, 10843658
H2-Q7 (H-2 class I histocompatibility antigen, Q7 alpha chain): listed by CellChatDB v2, OmniPath ligrecextra; MHC-I signalling; cell-cell contact; KEGG: mmu04514; stimulation; PMID 1908512, 12853576, 9177355, 10809759, 12899833, 9331948, 21645925, 10843658
A7VMS6: listed by OmniPath ligrecextra; stimulation; PMID 1908512, 12853576, 9177355, 10809759, 12899833, 9331948, 21645925, 10843658
C920025E04Rik: listed by LIANA mouse consensus
Ceacam1 (Cell adhesion molecule CEACAM1): listed by CellChatDB v2; CEACAM signalling; cell-cell contact; PMID 24104458
Ceacam2 (Cell adhesion molecule CEACAM2): listed by CellChatDB v2; CEACAM signalling; cell-cell contact; PMID 24104458
Copa (Coatomer subunit alpha): listed by NicheNet v1; predicted
Gm10499: listed by CellChatDB v2; MHC-I signalling; cell-cell contact; KEGG: mmu04514
Gm11127: listed by LIANA mouse consensus
H2-L (H-2 class I histocompatibility antigen, L-D alpha chain): listed by CellChatDB v2; MHC-I signalling; cell-cell contact; KEGG: mmu04514
H2-M1: listed by CellChatDB v2; MHC-I signalling; cell-cell contact; KEGG: mmu04514
H2-M10.1: listed by CellChatDB v2; MHC-I signalling; cell-cell contact; KEGG: mmu04514
H2-M10.2: listed by CellChatDB v2; MHC-I signalling; cell-cell contact; KEGG: mmu04514
H2-M10.3: listed by CellChatDB v2; MHC-I signalling; cell-cell contact; KEGG: mmu04514
H2-M10.4: listed by CellChatDB v2; MHC-I signalling; cell-cell contact; KEGG: mmu04514
H2-M10.5: listed by CellChatDB v2; MHC-I signalling; cell-cell contact; KEGG: mmu04514
H2-M10.6: listed by CellChatDB v2; MHC-I signalling; cell-cell contact; KEGG: mmu04514
H2-M11: listed by CellChatDB v2; MHC-I signalling; cell-cell contact; KEGG: mmu04514
H2-M2: listed by CellChatDB v2; MHC-I signalling; cell-cell contact; KEGG: mmu04514
H2-M5: listed by CellChatDB v2; MHC-I signalling; cell-cell contact; KEGG: mmu04514
H2-M9: listed by CellChatDB v2; MHC-I signalling; cell-cell contact; KEGG: mmu04514
H2-Q1: listed by CellChatDB v2; MHC-I signalling; cell-cell contact; KEGG: mmu04514
H2-Q2: listed by CellChatDB v2; MHC-I signalling; cell-cell contact; KEGG: mmu04514
H2-Q4: listed by CellChatDB v2; MHC-I signalling; cell-cell contact; KEGG: mmu04514
H2-Q6: listed by CellChatDB v2; MHC-I signalling; cell-cell contact; KEGG: mmu04514
H2-Q8 (H-2 class I histocompatibility antigen, Q8 alpha chain): listed by CellChatDB v2; MHC-I signalling; cell-cell contact; KEGG: mmu04514
H2-Q9 (H-2 class I histocompatibility antigen, Q9 alpha chain (Fragment)): listed by CellChatDB v2; MHC-I signalling; cell-cell contact; KEGG: mmu04514
H2-T-ps: listed by CellChatDB v2; MHC-I signalling; cell-cell contact; KEGG: mmu04514
H2-T10: listed by CellChatDB v2; MHC-I signalling; cell-cell contact; KEGG: mmu04514
H2-T18: listed by CellChatDB v2; MHC-I signalling; cell-cell contact; KEGG: mmu04514
H2-T22: listed by CellChatDB v2; MHC-I signalling; cell-cell contact; KEGG: mmu04514
H2-T24: listed by CellChatDB v2; MHC-I signalling; cell-cell contact; KEGG: mmu04514
H2-T25: listed by CellChatDB v2; MHC-I signalling; cell-cell contact; KEGG: mmu04514
H2-T26: listed by CellChatDB v2; MHC-I signalling; cell-cell contact; KEGG: mmu04514
H2-T27: listed by CellChatDB v2; MHC-I signalling; cell-cell contact; KEGG: mmu04514
H2-T3 (H-2 class I histocompatibility antigen, TLA(B) alpha chain): listed by CellChatDB v2; MHC-I signalling; cell-cell contact; KEGG: mmu04514
H2-T9: listed by CellChatDB v2; MHC-I signalling; cell-cell contact; KEGG: mmu04514
Lnx2 (Ligand of Numb protein X 2): listed by CellTalkDB; PMID 22045731
O19441: listed by OmniPath ligrecextra; stimulation
Ptprc (Receptor-type tyrosine-protein phosphatase C): listed by NicheNet v1; predicted
Q31093: listed by OmniPath ligrecextra; stimulation
Q4KN81: listed by OmniPath ligrecextra; stimulation